maklamicin biosynthetic gene cluster from Micromonospora sp. GMKU326 (MIBiG BGC0001288)

Organism: Micromonospora sp. GMKU326 (NCBI taxon 718015)
Biosynthetic class: PKS
Locus: LC021382.1
Annotation: completeness unknown, quality questionable.

Compounds
- maklamicin: C32H44O6, 524.3138 Da; SMILES [H][C@@]12C[C@@H](C)CC[C@@]1([H])[C@]1(C)C(=O)C3=C(O)[C@@]4(C[C@@H](C[C@@H](C)O)C(CO)=C[C@@]4(C)C\C=C\[C@@H](C)[C@]1([H])C=C2)OC3=O; bioactivity: antibacterial, surfactant; database ids npatlas:NPA01191, pubchem:101796870

Genes, in cluster order
- BAQ25475.1: polyketide synthesis cyclase. predicted role: biosynthetic, additional
- BAQ25476.1: cytochrome P450. predicted role: biosynthetic, additional; domains p450
- BAQ25477.1: antibiotic biosynthesis monooxygenase
- BAQ25478.1: monooxygenase. predicted role: biosynthetic, additional
- BAQ25479.1: dTDP-glucose 4,6-dehydratase. predicted role: biosynthetic, additional; domain order NAD_binding_4
- BAQ25480.1: glucose-1-phosphate thymidylyltransferase. predicted role: biosynthetic, additional; domains NTP_transf_3
- BAQ25481.1: type I polyketide synthase. predicted role: biosynthetic; domain order PKS_Docking_Nterm - PKS_KS(Modular-KS) - PKS_AT - PKS_DH - PKS_KR - ACP - PKS_KS(Modular-KS) - PKS_AT - PKS_DH - PKS_KR - PKS_PP - PKS_KS(Modular-KS) - PKS_AT - PKS_DH - PKS_KR - ACP - PKS_KS(Modular-KS) - PKS_AT - PKS_DH - PKS_KR - PKS_PP - PKS_Docking_Cterm
- BAQ25482.1: type I polyketide synthase. predicted role: biosynthetic; domain order PKS_Docking_Nterm - PKS_KS(Modular-KS) - PKS_AT - PKS_DH - PKS_ER - PKS_KR - PKS_PP - PKS_KS(Modular-KS) - PKS_AT - PKS_DH - PKS_KR - ACP - PKS_Docking_Cterm
- makA4 (BAQ25483.1): type I polyketide synthase. predicted role: biosynthetic; domain order PKS_Docking_Nterm - PKS_KS(Modular-KS) - PKS_AT - PKS_PP
- makC1 (BAQ25484.1): FAD-dependent oxidoreductase. predicted role: biosynthetic, additional
- makR1 (BAQ25485.1): two-component system sensor kinase. predicted role: regulatory
- makR2 (BAQ25486.1): two-component system response regulator. predicted role: regulatory
- makT1 (BAQ25487.1): ABC transporter permease
- makT2 (BAQ25488.1): multidrug ABC transporter ATP-binding protein. predicted role: transport
- BAQ25489.1: sodium:proton exchanger. predicted role: transport
- BAQ25490.1: 3-oxoacyl-ACP synthase. predicted role: biosynthetic; domains ksIII
- makT3 (BAQ25491.1): multidrug MFS (major facilitator superfamily) transporter. predicted role: transport
- BAQ25492.1: hypothetical protein
- BAQ25493.1: hypothetical protein
- BAQ25494.1: ATPase AAA
- BAQ25495.1: hypothetical protein
- BAQ25496.1: glycosyltransferase. predicted role: biosynthetic, additional; domains MGT
- BAQ25497.1: hypothetical protein
- makA5 (BAQ25498.1): type II thioesterase. predicted role: biosynthetic, additional; domain order Thioesterase
- makC2 (BAQ25499.1): cytochrome P450. predicted role: biosynthetic, additional; domains p450
- makR3 (BAQ25500.1): SARP family transcriptional regulator. predicted role: regulatory
- makB1 (BAQ25501.1): ketoacyl-ACP synthase. predicted role: biosynthetic, additional; domains fabH
- makB2 (BAQ25502.1): glyceryl-S-ACP synthase. predicted role: biosynthetic, additional; domain order FkbH
- makB3 (BAQ25503.1): acyl carrier protein. predicted role: biosynthetic, additional; domain order PP-binding
- makB4 (BAQ25504.1): acyltransferase
- makB5 (BAQ25505.1): dehydratase. predicted role: biosynthetic, additional; domains PF00561
- BAQ25506.1: 3-oxoacyl-ACP synthase. predicted role: biosynthetic; domains ksIII
- BAQ25507.1: type I polyketide synthase. predicted role: biosynthetic; domain order PKS_KS(Hybrid-KS) - PKS_AT - PKS_DH - PKS_KR - PKS_PP
- BAQ25508.1: acyl carrier protein. predicted role: biosynthetic, additional; domain order PP-binding
- BAQ25509.1: FADH2-dependent halogenase. predicted role: biosynthetic, additional; domains Trp_halogenase
- makC3 (BAQ25510.1): cytochrome P450. predicted role: biosynthetic, additional; domains p450
- makA1 (BAQ25511.1): type I polyketide synthase. predicted role: biosynthetic; domain order PKS_KS(Hybrid-KS) - PKS_AT - ACP - PKS_KS(Modular-KS) - PKS_AT - PKS_DH - PKS_KR - ACP - PKS_KS(Modular-KS) - PKS_AT - PKS_DH - PKS_KR - ACP - PKS_KS(Modular-KS) - PKS_AT - PKS_DH - PKS_KR - ACP - PKS_KS(Modular-KS) - PKS_AT - PKS_DH - PKS_KR - PKS_PP - PKS_KS(Modular-KS) - PKS_AT - PKS_DH - PKS_KR - PKS_PP - PKS_Docking_Cterm
- makA2 (BAQ25512.1): type I polyketide synthase. predicted role: biosynthetic; domain order PKS_Docking_Nterm - PKS_KS(Modular-KS) - PKS_AT - PKS_DH - PKS_KR - ACP - PKS_KS(Modular-KS) - PKS_AT - PKS_DH - PKS_KR - ACP - PKS_KS(Modular-KS) - PKS_AT - PKS_DH - PKS_KR - PKS_PP - PKS_KS(Modular-KS) - PKS_AT - PKS_DH - PKS_ER - PKS_KR - ACP - PKS_Docking_Cterm
- makA3 (BAQ25513.1): type I polyketide synthase. predicted role: biosynthetic; domain order PKS_Docking_Nterm - PKS_KS(Modular-KS) - PKS_AT - PKS_DH - PKS_ER - PKS_KR - PKS_PP - PKS_KS(Modular-KS) - PKS_AT - PKS_DH - PKS_KR - ACP - PKS_Docking_Cterm
- makR4 (BAQ25514.1): TetR family transcriptional regulator. predicted role: regulatory
- BAQ25515.1: hypothetical protein
- makA6 (BAQ25516.1): 4'-phosphopantetheinyl transferase. predicted role: biosynthetic, additional; domain order ACPS
- makA7 (BAQ25517.1): metallophosphoesterase
- makD1 (BAQ25518.1): acyl-CoA synthetase. predicted role: biosynthetic, additional; domain order AMP-binding
- BAQ25519.1: hypothetical protein
- makD2 (BAQ25520.1): propionyl-CoA carboxylase. predicted role: biosynthetic, additional

References: PMID 26505309